MetaCyc pathway: abscisic acid degradation to neophaseic acid

2 reactions in ModelSEED biochemistry, ordered through shared intermediates.

1. rxn42834 | abscesic acid 9'-hydroxylase | O2 + (-)-ABA + Reduced flavin <=> H2O + H+ + Flavin + 9'-HOABA
2. rxn45076 | unnamed reaction | 9'-HOABA => neoPA

Classes: Abscisic Acid Degradation; Sesquiterpenoid Degradation; Plant Hormone Degradation; Hormone Degradation; Terpenoid Degradation; Secondary Metabolite Degradation; Degradation/Utilization/Assimilation